gamma-glutamyl cysteine peptide (cpd30757) in ModelSEED biochemistry

formula C11H17N2O5S, charge -1, mass 290.0; SMILES C/C=C/SC[C@H](NC(=O)CC[C@H]([NH3+])C(=O)[O-])C(=O)[O-]; InChIKey MUFSTXJBHAEIBT-ZASJQLQOSA-M

Synonyms: gamma-L-glutamyl-(S)-trans-1-propenyl-L-cysteine; gamma-glutamyl-S-alk(en)yl-L-cysteine; gamma-glutamyl-S-t-propenylcysteine

MetaCyc CPD-9317

Consumed in:
- H2O + gamma-glutamyl cysteine peptide <=> L-Glutamate + S-trans-1-propenyl-L-cysteine (rxn41440, EC 3.4.11.7)
- Formate + gamma-glutamyl cysteine peptide => gamma-L-glutamyl-(S)-2-carboxypropyl-L-cysteine (rxn46117)